Text mining of the figure suggests these Homo sapiens genes: REL, FADD, TH, AN, TRA, ELL, IL2

Caption: Gene expression profiles of the IL-17 signaling pathway in the breast cancer group. The red and green colors mark the log2 (fold-change) of the corresponding genes. COX2 (PTGS2), prostaglandin-endoperoxide synthase; IL-1β, interleukin 1 β; AP-1, activator protein-1; CXCL1, C-X-C motif chemokine ligand 1; CXCL2, C-X-C motif chemokine ligand 2; CXCL8, C-X-C motif chemokine ligand 8.
Paper: Identification of key pathways and genes shared between Crohn's disease and breast cancer using bioinformatics analysis. Jiang Zhou, et al. Oncol Lett. 2020 Oct;20(4):119. PMC7448569, F6
Pathway figure: Gene expression profiles of the IL-17 signaling pathway in the breast cancer group
